Regulation of TP53 Activity through Methylation

Organism: Homo sapiens
Source: Reactome R-HSA-6804760; GO: regulation of signal transduction by p53 class mediator (GO:1901796)

Parent pathway: Regulation of TP53 Activity

TP53 (p53) undergoes methylation on several lysine and arginine residues, which modulates its transcriptional activity.
PRMT5, recruited to TP53 as part of the ATM-activated complex that includes TTC5, JMY and EP300 (p300), methylates TP53 arginine residues R333, R335 and R337. PRMT5-mediated methylation promotes TP53-stimulated expression of cell cycle arrest genes (Shikama et al. 1999, Demonacos et al. 2001, Demonacos et al. 2004, Adams et al. 2008, Adams et al. 2012). SETD9 (SET9) methylates TP53 at lysine residue K372, resulting in increased stability and activity of TP53 (Chuikov et al. 2004, Couture et al. 2006, Bai et al. 2011).
TP53 transcriptional activity is repressed by SMYD2-mediated methylation of TP53 at lysine residue K370 (Huang et al. 2006). Dimethylation of TP53 at lysine residue K373 by the complex of methyltransferases EHMT1 and EHMT2 also represses TP53-mediated transcription (Huang et al. 2010). The chromatin compaction factor L3MBTL1 binds TP53 monomethylated at lysine K382 by SETD8 (SET8) and, probably through changing local chromatin architecture, represses transcription of TP53 targets (West et al. 2010). The histone lysine-specific demethylase LSD1 interacts with TP53 and represses p53-mediated transcriptional activation (Huang et al. 2007). PRMT1 and CARM1 can also modulate p53 functions in a cooperative manner (An et al. 2004).
Evidence (PubMed): 22362889, 15448695, 18833288, 11511361, 10518217, 20870725, 16415881, 20118233, 15525938, 17805299, 15186775, 21625555, 17108971

Steps, following the curated links (steps without a link are placed after those that make their inputs):

Reaction 1: ATM phosphorylates TTC5
ATM phosphorylates TTC5 (Strap), a cofactor of TP53 (p53), on serine residue S203. Phosphorylation of S203 induces nuclear accumulation of TTC5, probably by interfering with the nuclear export signal at the N-terminus of TTC5 (Demonacos et al. 2004, Adams et al. 2008).
Equation: TTC5 + ATP -> ADP + p-S203-TTC5
Takes place in: nucleoplasm
Catalyst: p-S1981,Ac-K3016-ATM, protein serine/threonine kinase activity (EC 2.7.11.-)
Where:
  p-S203-TTC5: with O-phospho-L-serine at 203
  p-S1981,Ac-K3016-ATM: with O-phospho-L-serine at 1981, N6-acetyl-L-lysine at 3016
Evidence (PubMed): 15448695, 18833288
Follows, from another pathway: MRN activates ATM (in Sensing of DNA Double Strand Breaks); MRN bound to shortened telomeres activates ATM (in DNA Damage/Telomere Stress Induced Senescence)
Next: step 2

Reaction 2: CHEK2 phosphorylates TTC5
CHEK2 phosphorylates TTC5 (Strap), a cofactor of TP53 (p53), on serine residue S221, resulting in TTC5 stabilization through an unknown mechanism (Adams et al. 2008).
Equation: p-S203-TTC5 + ATP -> ADP + p-S203,S221-TTC5
Takes place in: nucleoplasm
Catalyst: p-S,3T-CHEK2, protein serine/threonine kinase activity (EC 2.7.11.-)
Where:
  p-S203,S221-TTC5: with O-phospho-L-serine at 203, O-phospho-L-serine at 221
  p-S,3T-CHEK2: with O-phospho-L-threonine at 68, O-phospho-L-serine at 379, O-phospho-L-threonine at 383, O-phospho-L-threonine at 387
Evidence (PubMed): 18833288
Next: step 3

Reaction 3: JMY, TTC5 and EP300 bind
JMY forms a complex with EP300 (p300) (Shikama et al. 1999). TTC5 (Strap) interacts with both JMY and EP300 and facilitates the recruitment of JMY to EP300 (Demonacos et al. 2001).
Equation: p-S203,S221-TTC5 + EP300 + JMY -> p-S203,S221-TTC5:EP300:JMY
Takes place in: nucleoplasm
Where:
  p-S203,S221-TTC5:EP300:JMY = complex of p-S203,S221-TTC5, EP300, JMY
Evidence (PubMed): 11511361, 10518217
Next: step 4

Reaction 4: TP53 binds the complex of JMY, EP300 and TTC5
The complex of JMY, EP300 (p300) and TTC5 (Strap) associates with stabilized TP53 (p53) and enhances transcription of pro-apoptotic TP53 targets, such as BAX (Shikama et al. 1999, Demonacos et al. 2001).
Equation: p-S15,S20-TP53 Tetramer + p-S203,S221-TTC5:EP300:JMY -> p-S15,S20-TP53 Tetramer:p-S203,S221-TTC5:EP300:JMY
Takes place in: nucleoplasm
Where:
  p-S15,S20-TP53 Tetramer = complex of 4 p-S15,S20-TP53
  p-S15,S20-TP53: with O-phospho-L-serine at 20, O-phospho-L-serine at 15
  p-S15,S20-TP53 Tetramer:p-S203,S221-TTC5:EP300:JMY = complex of p-S15,S20-TP53 Tetramer, p-S203,S221-TTC5:EP300:JMY
Evidence (PubMed): 22362889, 11511361, 10518217
Follows, from another pathway: CHEK2 phosphorylates TP53 (in Stabilization of p53); CHEK1 phosphorylates TP53 (in G2/M DNA damage checkpoint); PLK3 phosphorylates TP53 (in Regulation of TP53 Activity through Phosphorylation)
Next: step 5

Reaction 5: PRMT5 binds TTC5
TTC5 (Strap) recruits protein arginine methyltransferase PRMT5 to TP53 (p53) (Jansson et al. 2008).
Equation: p-S15,S20-TP53 Tetramer:p-S203,S221-TTC5:EP300:JMY + PRMT5 -> p-S15,S20-TP53 Tetramer:p-S203,S221-TTC5:EP300:JMY:PRMT5
Takes place in: nucleoplasm
Where:
  p-S15,S20-TP53 Tetramer:p-S203,S221-TTC5:EP300:JMY:PRMT5 = complex of p-S15,S20-TP53 Tetramer:p-S203,S221-TTC5:EP300:JMY, PRMT5
Evidence (PubMed): 19011621
Next: step 6

Reaction 6: PRMT5 methylates TP53
Protein arginine methyltransferase PRMT5, recruited to TP53 (p53) by TTC5 (Strap), monomethylates TP53 on arginine residue R333 and dimethylates TP53 arginine residues R335 and R337. PRMT5-mediated methylation of TP53 modulates the affinity of TP53 for target promoters, promoting expression of cell cycle arrest genes rather than cell death genes (Jansson et al. 2008).
Equation: 20 SAM + p-S15,S20-TP53 Tetramer:p-S203,S221-TTC5:EP300:JMY:PRMT5 -> 20 SAH + p-S15,S20,Me-R333,Me2-R335,R337-TP53 Tetramer:p-S203,S221-TTC5:EP300:JMY:PRMT5
Takes place in: nucleoplasm
Catalyst: p-S15,S20-TP53 Tetramer:p-S203,S221-TTC5:EP300:JMY:PRMT5, protein-arginine omega-N symmetric methyltransferase activity (active unit: PRMT5) (EC 2.1.1.320)
Where:
  SAM = S-adenosyl-L-methionine zwitterion
  SAH = S-adenosyl-L-homocysteine zwitterion
  p-S15,S20,Me-R333,Me2-R335,R337-TP53 Tetramer:p-S203,S221-TTC5:EP300:JMY:PRMT5 = complex of p-S15,S20,Me-R333,Me2-R335,R337-TP53 Tetramer, PRMT5, p-S203,S221-TTC5:EP300:JMY
  p-S15,S20,Me-R333,Me2-R335,R337-TP53 Tetramer = complex of 4 p-S15,S20,Me-R333,Me2-R335,R337-TP53
  p-S15,S20,Me-R333,Me2-R335,R337-TP53: with O-phospho-L-serine at 20, O-phospho-L-serine at 15, omega-N-methyl-L-arginine at 333, symmetric dimethyl-L-arginine at 335, symmetric dimethyl-L-arginine at 337
Evidence (PubMed): 19011621

Reaction 7: SETD8 methylates TP53
The protein lysine methyltransferase SETD8 (SET8) monomethylates TP53 (p53) on lysine residue K382, resulting in repression of TP53 transcriptional activity (Shi et al. 2007).
Equation: p-S15,S20-TP53 Tetramer + 4 SAM -> 4 SAH + Me-K382,p-S15,S20-TP53 Tetramer
Takes place in: nucleoplasm
Catalyst: SET8 (KMT5A), lysine N-methyltransferase activity (EC 2.1.1)
Where:
  Me-K382,p-S15,S20-TP53 Tetramer = complex of 4 Me-K382,p-S15,S20-TP53
  Me-K382,p-S15,S20-TP53: with N6-methyl-L-lysine at 382, O-phospho-L-serine at 15, O-phospho-L-serine at 20
Evidence (PubMed): 17707234
Follows, from another pathway: CHEK2 phosphorylates TP53 (in Stabilization of p53); CHEK1 phosphorylates TP53 (in G2/M DNA damage checkpoint); PLK3 phosphorylates TP53 (in Regulation of TP53 Activity through Phosphorylation)
Next: step 8

Reaction 8: L3MBTL1 binds TP53 monomethylated on K382
The chromatin compaction factor L3MBTL1 binds TP53 (p53) monomethylated at lysine K382 by lysine methyltransferase SETD8 (SET8). L3MBTL1 binding to TP53 leads to chromatin reorganization at TP53-bound promoters, resulting in repression of gene transcription (West et al. 2010).
Equation: L3MBTL1 + Me-K382,p-S15,S20-TP53 Tetramer -> L3MBTL1:Me-K382,p-S-15,S20-TP53
Takes place in: nucleoplasm
Where:
  L3MBTL1:Me-K382,p-S-15,S20-TP53 = complex of L3MBTL1, Me-K382,p-S15,S20-TP53 Tetramer
Evidence (PubMed): 20870725

Reaction 9: SMYD2 methylates TP53
The lysine methyltransferase SMYD2 methylates TP53 (p53) on lysine residue K370, thus repressing TP53 transcriptional activity. The methylation at K370 is inhibited if TP53 is pre-methylated at K372 (Huang et al. 2006).
Equation: p-S15,S20-TP53 Tetramer + 4 SAM -> 4 SAH + Me1-K370,p-S15,S20-TP53 Tetramer
Takes place in: nucleoplasm
Catalyst: SMYD2, lysine N-methyltransferase activity (EC 2.1.1)
Where:
  Me1-K370,p-S15,S20-TP53 Tetramer = complex of 4 MeK-370,p-S15,S20-TP53
  MeK-370,p-S15,S20-TP53: with N6-methyl-L-lysine at 370, O-phospho-L-serine at 15, O-phospho-L-serine at 20
Evidence (PubMed): 17108971
Follows, from another pathway: CHEK2 phosphorylates TP53 (in Stabilization of p53); CHEK1 phosphorylates TP53 (in G2/M DNA damage checkpoint); PLK3 phosphorylates TP53 (in Regulation of TP53 Activity through Phosphorylation)

Reaction 10: SETD9 methylates TP53
The lysine methyltransferase SETD9 methylates TP53 (p53) on lysine residue K372. Methylation at K372 increases stability of TP53 and promotes transcription of TP53 target genes CDKN1A (p21), BAX and MDM2 (Chuikov et al. 2004, Couture et al. 2006). SETD9 may both mono- and dimethylate TP53 (Bai et al. 2011).
Equation: p-S15,S20-TP53 Tetramer + 4 SAM -> 4 SAH + Me1-K372,p-S15,S20-TP53 Tetramer
Takes place in: nucleoplasm
Catalyst: SETD9, lysine N-methyltransferase activity (EC 2.1.1)
Where:
  Me1-K372,p-S15,S20-TP53 Tetramer = complex of 4 Me1-K372,p-S15,S20-TP53
  Me1-K372,p-S15,S20-TP53: with O-phospho-L-serine at 20, O-phospho-L-serine at 15, N6-methyl-L-lysine at 372
Evidence (PubMed): 16415881, 21625555, 15525938
Follows, from another pathway: CHEK2 phosphorylates TP53 (in Stabilization of p53); CHEK1 phosphorylates TP53 (in G2/M DNA damage checkpoint); PLK3 phosphorylates TP53 (in Regulation of TP53 Activity through Phosphorylation)

Reaction 11: MDM2 ubiquitinates JMY
MDM2 can bind and ubiquitinate JMY, a transcriptional co-factor of TP53 (p53), thus targeting it for proteasome-mediated degradation (Coutts et al. 2007).
Equation: Ubiquitin + JMY -> PolyUb-JMY
Takes place in: nucleoplasm
Catalyst: p-S166,S188-MDM2 dimer, p-S166,S188-MDM2:MDM4, ubiquitin protein ligase activity (EC 2.3.2.-)
Where:
  Ubiquitin = any of RPS27A(1-76), UBA52(1-76), UBB(1-76), UBB(77-152), UBB(153-228), UBC(1-76), UBC(77-152), UBC(153-228), UBC(229-304), UBC(305-380), UBC(381-456), UBC(457-532), UBC(533-608), UBC(609-684)
  PolyUb-JMY: with ubiquitinylated lysine
  p-S166,S188-MDM2 dimer, p-S166,S188-MDM2:MDM4 = any of p-S166,S188-MDM2 dimer, p-S166,S188-MDM2:MDM4
  p-S166,S188-MDM2 dimer = complex of 2 p-MDM2
  p-MDM2: with O-phospho-L-serine at 166, O-phospho-L-serine at 188
  p-S166,S188-MDM2:MDM4 = complex of MDM4, p-MDM2
Evidence (PubMed): 17170761
Follows, from another pathway: MDM2 forms homo- or heterodimers (in Stabilization of p53)

Reaction 12: EHMT1:EHMT2 dimethylates TP53
The complex of lysine methyltransferases EHMT1 and EHMT2 dimethylates inactive TP53 at lysine residue K373, resulting in additional inhibition of TP53 activity (Huang et al. 2010).
Equation: TP53 Tetramer + 8 SAM -> 8 SAH + Me2-K373-TP53 Tetramer
Takes place in: nucleoplasm
Catalyst: GLP:G9a, lysine N-methyltransferase activity (EC 2.1.1)
Where:
  TP53 Tetramer = complex of 4 TP53
  Me2-K373-TP53 Tetramer = complex of 4 Me2-K373-TP53
  Me2-K373-TP53: with N6,N6-dimethyl-L-lysine at 373
  GLP:G9a = complex of EHMT2, EHMT1
Evidence (PubMed): 20118233
Follows, from another pathway: TP53 forms homotetramers (in Regulation of TP53 Expression)

Participating genes (19): ATM, CHEK2, EHMT1, EHMT2, EP300, JMY, KMT5A, L3MBTL1, MDM2, MDM4, PRMT5, RPS27A, SETD9, SMYD2, TP53, TTC5, UBA52, UBB, UBC